Target: NECAP2
Organism: Homo sapiens
Identifier: Q9NVZ3
Protein name: Adaptin ear-binding coat-associated protein 2

Regulation collected from pathway and interaction resources:
FOXP3 (Forkhead box protein P3) regulates transcription of NECAP2 [HTRIdb; PMID 20554955]
SMARCA4 (SWI/SNF-related matrix-associated actin-dependent regulator of chromatin subfamily A member 4) regulates transcription of NECAP2 [PAZAR; PMID 19505939]
Binding partners, no direction known: AP2A1 [HINT, LMPID; PMID 33961781, 35271311, 15359277]; AP2B1 [HINT, HPRD, IntAct, SPIKE; PMID 33961781, 35271311, 16189514, 17145710]; NMI [HPRD, SPIKE; PMID 16189514, 17145710]; PLSCR1 [HPRD, SPIKE; PMID 16189514, 17145710]; TRAF2 [HPRD, SPIKE; PMID 16189514, 17145710]

Intercellular roles and location: intracellular, plasma membrane